Organism: Borrelia garinii subsp. bavariensis (strain ATCC BAA-2496 / DSM 23469 / PBi) (Borreliella bavariensis)

Member: Phosphatidylglycerol--prolipoprotein diacylglyceryl transferase, gene lgt (BG0361), UniProt Q661Q7, EC 2.5.1.145
  L-cysteinyl-[prolipoprotein] + a 1,2-diacyl-sn-glycero-3-phospho-(1'-sn-glycerol) = an S-1,2-diacyl-sn-glyceryl-L-cysteinyl-[prolipoprotein] + sn-glycerol 1-phosphate + H(+) [RHEA:56712]
  Location: Cell inner membrane; Multi-pass membrane protein
  Evidence for the pathway: by sequence model

Pathway: lipoprotein biosynthesis (diacylglyceryl transfer) (protein modification) in Borrelia garinii subsp. bavariensis (strain ATCC BAA-2496 / DSM 23469 / PBi) (Borreliella bavariensis).
